CC2D1A (coiled-coil and C2 domain containing 1A)
Homo sapiens, CollecTRI2

Regulator class: DNA-binding transcription factor
Content: signed links from curated resources and from text mining of abstracts (ExTRI2); counts in brackets are statements of an increase or a decrease

Activated targets (2):
- CREB1 (cAMP responsive element binding protein 1): ExTRI2; PMID 34948116
- AKT1 (AKT serine/threonine kinase 1): ExTRI2 (2 up, 0 down); PMID 25036909, 18662999

Repressed targets (7):
- CHMP4B (charged multivesicular body protein 4B): ExTRI2; PMID 22406677
- DRD2 (dopamine receptor D2): ExTRI2; PMID 17535813
- FOS (Fos proto-oncogene, AP-1 transcription factor subunit): ExTRI2; PMID 34948116
- HTR1A (5-hydroxytryptamine receptor 1A): ExTRI2, TFactS, GOA, SIGNOR, NTNU Curated (2 up, 27 down); PMID 20100814, 12917378, 20171170, 14756806, 22328058, 20392296, 36454503, 34948116 and 7 more
- PARP1 (poly(ADP-ribose) polymerase 1): ExTRI2; PMID 25036909
- PDE4D (phosphodiesterase 4D): ExTRI2 (0 up, 2 down); PMID 30732858, 23826796
- RAC1 (Rac family small GTPase 1): ExTRI2 (0 up, 2 down); PMID 30992372

Targets with no sign in the literature, given a positive sign by the database's default rules (5):
- BDNF (brain derived neurotrophic factor): ExTRI2; PMID 34948116
- BECN1 (beclin 1): ExTRI2; PMID 37059290
- CHMP4A (charged multivesicular body protein 4A): ExTRI2; PMID 22258254
- NUP62 (nucleoporin 62): ExTRI2; PMID 37059290
- TLR4 (toll like receptor 4): ExTRI2; PMID 27769858
